PLAUR: innate immunity interactions
Curated in InnateDB. Organism: Homo sapiens.

EGR1 interacts with PLAUR (physical association; PLAUR dna). chromatin immunoprecipitation assay, monocyte, peripheral blood, PMID 19374776; chromatin immunoprecipitation array, monocyte, peripheral blood, PMID 19374776
LYN interacts with PLAUR (physical association). coimmunoprecipitation, PMID 9417082; affinity chromatography technology, PMID 23503679
PAF1 interacts with PLAUR (physical association; PLAUR dna). chromatin immunoprecipitation assay, epithelial cell, cervical cancer cell line, PMID 26217014
PLAUR interacts with ITGB2 (physical association). anti bait coimmunoprecipitation, epithelial cell, embryonic kidney cell line, PMID 18644795; affinity chromatography technology, PMID 10388537
PLAUR physically interacts with NFKB2 (physical interaction; PLAUR dna). electrophoretic mobility supershift assay, PMID 10824110
RTF1 interacts with PLAUR (physical association; PLAUR dna). chromatin immunoprecipitation assay, epithelial cell, cervical cancer cell line, PMID 26217014